A lipid-related gene of Drosophila melanogaster (LIPID MAPS Proteome Database).

Catalytic Activity: A very-long-chain acyl-CoA + malonyl-CoA = CoA + a very-long-chain 3-oxoacyl-CoA + CO(2).
Similarity: Belongs to the ELO family.
GO function: fatty acid elongase activity (ISS)
GO process: fatty acid elongation (ISS)
GO component: integral component of membrane (IEA)
Domains: ELO family

The entry described above is CG31141, CG31141 gene product from transcript CG31141-RA (Drosophila melanogaster).